Relations of Homo sapiens STK3 in Comparative Toxicogenomics Database, through Pathway Commons
Gene-to-gene relations here were derived automatically, often by joining two papers through a shared chemical. They need not mean that one gene acts on the other.

STK3 has its state changed by AQP7 [PMID 11972053, 32406909]; AQP9 [PMID 11972053, 19341753, 32406909]; AS3MT [PMID 28537708, 32406909]; CTSL [PMID 23968587, 32406909]; GSTO1 [PMID 16930657, 32406909]; PNP [PMID 12928150, 19248796, 32406909]; SLCO1B1 [PMID 16479312, 32406909].
STK3 is affected by (-)-epigallocatechin 3-gallate [PMID 22079256]; (20S)-ginsenoside Rg3 [PMID 31916386]; 17beta-estradiol [PMID 31614463]; 2,2',4,4'-Tetrabromodiphenyl ether [PMID 31675489]; 2,3,7,8-tetrachlorodibenzodioxine [PMID 11007951, 17884332, 21296121, 32109520]; 4,4'-sulfonyldiphenol [PMID 31601247]; CD437 [PMID 12958071]; FR900359 [PMID 37730182]; aflatoxin B1 [PMID 30157460]; all-trans-retinoic acid [PMID 33167477]; aristolochic acid A [PMID 33212167]; arsenite(3-) [PMID 32406909]; benzo[a]pyrene [PMID 30157460]; benzo[a]pyrene diol epoxide I [PMID 19150397]; benzo[e]pyrene [PMID 30157460]; bisphenol A [PMID 31601247, 32981897]; caffeine [PMID 35688186]; chloropicrin [PMID 26352163]; coumarin [PMID 35688186]; cycloheximide [PMID 11007951]; cyclosporin A [PMID 25562108]; dicrotophos [PMID 28302478]; doxorubicin [PMID 29803840]; formaldehyde [PMID 23649840]; ivermectin [PMID 32959892].
STK3 is affected by methapyrilene [PMID 30157460]; paracetamol [PMID 21420995]; potassium chromate [PMID 22079256]; ursodeoxycholic acid [PMID 18422935]; valproic acid [PMID 23179753].
STK3 is in a complex with G3BP1.